Automatic matches of the figure's words to Homo sapiens gene names (unchecked): PCSK9, EGFR, SRC, CCND3, LDLR, GAPDH

Caption: PCSK9 activated the EGFR/HER3 signaling pathway in TNBC cells. A) Western blotting depicting the phosphorylated or total protein levels of PCSK9, EGFR, HER3, Src, ERK, c‐Jun, cyclin D3, and vimentin in 231‐GFP and 4–11 cells, 4–11 cells of shNC or shPCSK9, and 231‐GFP and 468‐Clover cells with EV or O‐PCSK9. B) Western blotting results of p‐Src, Src, p‐ERK, ERK, p‐c‐Jun, c‐Jun, cyclin D3, vimentin, PCSK9 and LDLR in 4–11 cells after treatment with 50 nM dasatinib (Src inhibitor) for 48 h. C) Western blotting results of p‐ERK, ERK, p‐c‐Jun, c‐Jun, cyclin D3, vimentin, PCSK9 and LDLR in 4–11 cells after treatment with the MEK inhibitor trametinib (10 nM) for 48 h. D) Western blotting results of p‐c‐Jun, c‐Jun, cyclin D3, vimentin, PCSK9 and LDLR in 4–11 cells after treatment with the c‐Jun inhibitors SR11302 (5 µM) and T‐5224 (20 µM) for 48 h. E) Western blotting results of p‐EGFR, EGFR, p‐HER3, HER3, p‐Src, Src, ERK, p‐ERK, p‐c‐Jun, and c‐Jun in 4–11 cells after treatment with 10 µM erlotinib (EGFR inhibitor) for 48 h. F) Immunoprecipitation (IP) analysis of EGFR with the HER3 antibody
Paper: PCSK9 Promotes the Malignancy of Triple‐negative Breast Cancer Cells by Reducing Cholesterol Levels at the Plasma Membrane to Activate EGFR and HER3. Tianhong Li, et al. Adv Sci (Weinh). 2025 May;12(20). PMC12120737, F5
Pathway figure: PCSK9 activated the EGFR/HER3 signaling pathway in TNBC cells
